MNXR129516: aldehyde dehydrogenase [NAD(P)(+)]

Reaction: 4-pyridinecarboxaldehyde (MNXM163569) + NADP(+) (MNXM5) + H2O (WATER) = 2 H(+) (MNXM1) + isonicotinate (MNXM5192) + NADPH (MNXM738702)
Mass and charge balanced.
Compounds:
- 4-pyridinecarboxaldehyde (MNXM163569; metacycM:CPD-22283), C6H5NO, charge 0, SMILES O=CC1=CC=NC=C1
- NADP(+) (MNXM5; chebi:58349), C21H25N7O17P3, charge -3, SMILES NC(=O)C1=CC=C[N+]([C@@H]2O[C@H](COP(=O)([O-])OP(=O)([O-])OC[C@H]3O[C@@H](N4C=NC5=C4N=CN=C5N)[C@H](OP(=O)([O-])[O-])[C@@H]3O)[C@@H](O)[C@H]2O)=C1
- H2O (WATER; mnx:WATER), H2O, charge 0, SMILES [H]O[H]
- H(+) (MNXM1; mnx:PROTON), H, charge 1, SMILES [H+]
- isonicotinate (MNXM5192; chebi:38186), C6H4NO2, charge -1, SMILES O=C([O-])C1=CC=NC=C1
- NADPH (MNXM738702; chebi:57783), C21H26N7O17P3, charge -4, SMILES NC(=O)C1=CN([C@@H]2O[C@H](COP(=O)([O-])OP(=O)([O-])OC[C@H]3O[C@@H](N4C=NC5=C4N=CN=C5N)[C@H](OP(=O)([O-])[O-])[C@@H]3O)[C@@H](O)[C@H]2O)C=CC1
EC numbers: 1.2.1.5 (aldehyde dehydrogenase [NAD(P)(+)])

The same reaction in each source database:
- SABIO-RK 10207: H2O + NADP+ + Pyridine-4-aldehyde = H+ + NADPH + Isonicotinic acid
